Pathway figure: Proposed role of ARRB1, CALM3, FLNA and HTT in OSCC
Paper: Identification of oral cancer related candidate genes by integrating protein-protein interactions, gene ontology, pathway analysis and immunohistochemistry. Ravindra Kumar, et al. Sci Rep. 2017;7:2472. PMC5449392, F6
Candidate Homo sapiens genes, from OCR of the figure and alias matching: ARRB1, RALGDS, CALM3, RALA, FLNA, TRIO, RAC1, HTT

Caption: The proposed role of ARRB1, CALM3, FLNA and HTT in OSCC.
